The TMEM39A or SUSR2 (TMEM39A) Family (TC 9.B.385)

Transporter Classification Database family. Class 9: Incompletely Characterized Transport Systems; subclass 9.B: Putative transport proteins.

The TMEM39A or SUSR2 (TMEM39A) Family Transmembrane Protein 39A (TMEM39A) is a mediator of autoimmune disease. It seems to be involved in systemic lupus erythematosus and multiple sclerosis in humans. Tran et al. 2017 reviewed the current knowledge about TMEM39A and its possible roles in cell biology, physiology and pathology. It may play a role in brain tumors (Park et al. 2017). TMEM39A gene polymorphisms are related to various autoimmune diseases including autoimmune thyroid disease (Yao et al. 2019). It is an ER-localized transmembrane protein that acts as an adaptor protein for efficient export of proteins such as SAC1 from the ER (Miao et al. 2020). TMEM39a promotes the replication of encephalomyocarditis virus via an autophagy pathway (Li et al. 2019). A myristoylated TMEM39AS41, a cell-permeable peptide, causes lung cancer cell death (Park et al. 2020) (see TC# 1.D.124). The conserved autoimmune-disease risk gene TMEM39A regulates lysosomal dynamics (Luo et al. 2021). It also coordinates with COPII to promote collagen secretion and regulate the ER stress response (Zhang et al. 2021).